Curated chemical-gene interactions, Comparative Toxicogenomics Database
Organism: Gallus gallus

The compound results in increased expression of mRNA:
- CYP1A1, CYP1A5 (PMID 20682327)

The compound results in increased activity of protein:
- AHR (PMID 24950391)

Compound: 2,3,3',4,4'-pentachlorobiphenyl (MeSH C067940)
